Pathway figure: Some special metabolic pathways and validation based on KEGG database
Paper: Microbial diversity and ecological roles of halophilic microorganisms in Dingbian (Shaanxi, China) saline-alkali soils and salt lakes. Yue Ding, et al. BMC Microbiol. 2025;25(NA). PMC12066067, F7

Caption: Some special metabolic pathways and validation based on KEGG database. The green font indicates the encoding gene annotation that corresponds to the enzyme present in the metagenome. (a) Pathway of atrazine metabolic; (b) Pathway of alkanes metabolic
